Curated chemical-gene interactions, Comparative Toxicogenomics Database
Organism: organism not stated

The compound results in increased phosphorylation of protein:
- MTOR (PMID 33562002)

The compound results in decreased activity of protein:
- NR3C2 (PMID 18660453)

Interactions in context:
- the compound inhibits the reaction [AGT protein alternative form results in increased expression of IL6 protein] (PMID 17043157)
- the compound promotes the reaction [AGT protein alternative form results in increased abundance of Aldosterone] (PMID 17043157)
- the compound binds to and results in decreased activity of AR protein (PMID 23242577)
- NR1I2 protein binds to the compound (PMID 22429928)
- the compound binds to and affects the activity of NR1I2 protein (PMID 15683829)
- the compound binds to and results in increased activity of NR1I2 protein (PMID 15833929)
- the compound binds to and results in decreased activity of NR3C2 protein (PMID 17278980, 22074142, 23242577)

Effects on cell and tissue processes:
- the compound results in increased negative regulation of androgen receptor signaling pathway (PMID 19689407)
- the compound inhibits the reaction [AGT protein results in increased regulation of blood pressure], in Cardiovascular System (PMID 16489102)
- the compound inhibits the reaction [AGT protein results in increased regulation of organ growth], in Heart (PMID 16489102)

Compound: Spironolactone (MeSH D013148)
